pentose phosphate pathway (non-oxidative branch)

Organism: Saccharomyces cerevisiae S288C
Source: YeastPathways SGD 22.5

Reaction steps:
1. D-ribulose 5-phosphate <=> D-ribose 5-phosphate (EC 5.3.1.6; RIB5PISOM-RXN)
   enzyme: ribose-5-phosphate ketol-isomerase, encoded by RKI1 (YOR095C)
2. D-ribulose 5-phosphate <=> D-xylulose 5-phosphate (EC 5.1.3.1; RIBULP3EPIM-RXN)
   enzyme: D-ribulose-5-Phosphate 3-epimerase, encoded by RPE1 (YJL121C)
3. D-ribose 5-phosphate + D-xylulose 5-phosphate <=> D-sedoheptulose 7-phosphate + D-glyceraldehyde 3-phosphate (EC 2.2.1.1; 1TRANSKETO-RXN)
   enzyme: transketolase, encoded by TKL2 (YBR117C), TKL1 (YPR074C)
   follows step 1
4. D-sedoheptulose 7-phosphate + D-glyceraldehyde 3-phosphate <=> β-D-fructofuranose 6-phosphate + D-erythrose 4-phosphate (EC 2.2.1.2; TRANSALDOL-RXN)
   enzyme: transaldolase, encoded by TAL1 (YLR354C), NQM1 (YGR043C)
5. D-erythrose 4-phosphate + D-xylulose 5-phosphate <=> β-D-fructofuranose 6-phosphate + D-glyceraldehyde 3-phosphate (EC 2.2.1.1; 2TRANSKETO-RXN)
   enzyme: transketolase, encoded by TKL1 (YPR074C), TKL2 (YBR117C)

Genes (6): RKI1, RPE1, TKL2, TKL1, TAL1, NQM1

Identifier: NONOXIPENT-PWY
Pathway class: Pentose Phosphate Pathways
Part of: pentose phosphate pathway
Linked pathways: D-xylulose 5-phosphate -> xylulose degradation
References: PMID 8534086, 14690456, 8929392, 2185015, 1737042, 7916691

Summary:
The reactions of the non-oxidative branch of the pentose phosphate pathway are reversible and are important for generating ribose-5-phosphate, which is required for the biosynthesis of several biomolecules, including RNA and DNA. These reactions also catalyze the interconversion of a variety of 3, 5 and 6 carbon sugars, which is important for several biosynthetic pathways, including the biosynthesis of pyrimidines, purines, tryptophan, histidine, and aromatic amino acids [PMID 8929392][PMID 15960801][PMID 7916691][PMID 14690456]. The flow of glucose 6-phosphate through glycolysis and the pentose phosphate pathway is linked through two enzymes of the non-oxidative branch of the pentose phosphate pathway, transketolase (Tkl1p and Tkl2p) and transaldolase (Tal1p). The ability of these enzymes to convert one type of sugar into another allows them to convert the byproduct of one pathway into the substrate of another pathway in order to meet the metabolic needs of the cell. For example, if the cell needs ribose 5-phosphate, glyceraldehyde 3-phosphate and fructose 6-phosphate will be converted to ribose 5-phosphate. If the cell needs NADPH or ATP more than ribose 5-phosphate, ribose 5-phosphate will be converted to glyceraldehyde 3-phosphate and fructose 6-phosphate for use by the oxidative branch of the pentose phosphate pathway or glycolysis, respectively [PMID 11298766][PMID 15960801][PMID 1628611].
